A KEGG ortholog group

[Pathways]
  Spliceosome (map03040)

[Functional classification]
  KEGG Orthology (KO) > Brite Hierarchies > Protein families: genetic information processing > Spliceosome
  Enzymes > 5. Isomerases > 5.6  Isomerases altering macromolecular conformation > 5.6.2  Enzymes altering nucleic acid conformation > 5.6.2.6  RNA 3'-5' helicase
  Spliceosome > Complex B > U4/U6.U5 tri-snRNP components > U4/U6.U5 tri-snRNP related factors

Name of this ortholog: pre-mRNA-splicing factor ATP-dependent RNA helicase-like protein PRP2
KEGG ortholog K12814
Symbol: PRP2
EC: 5.6.2.6

[Genes in model organisms]
  Saccharomyces cerevisiae (budding yeast): PRP2

[Cross-references]
  COG: COG1643
  GO: 0034458

[References]
  Kim SH and Lin RJ. Spliceosome activation by PRP2 ATPase prior to the first transesterification reaction of pre-mRNA splicing. Mol Cell Biol 16:6810-9 (1996) PMID:8943336
  Edwalds-Gilbert G et al. Definition of a spliceosome interaction domain in yeast Prp2 ATPase. RNA 10:210-20 (2004) doi:10.1261/rna.5151404
